Organism: Homo sapiens
Source: CollecTRI2
Regulator class: candidate transcription cofactor
Content: signed links from curated resources and from text mining of abstracts (ExTRI2); counts in brackets are statements of an increase or a decrease

Activated targets (23):
- NUPR1 (nuclear protein 1, transcriptional regulator): ExTRI2 (2 up, 0 down); PMID 34164494
- SMAD7 (SMAD family member 7): ExTRI2; PMID 21551368
- MKI67 (marker of proliferation Ki-67): ExTRI2; PMID 34152928
- HTT (huntingtin): ExTRI2 (2 up, 0 down); PMID 29151587, 29130397, 29134957
- RAC1 (Rac family small GTPase 1): ExTRI2 (3 up, 0 down); PMID 36684559, 33996942
- VIM (vimentin): ExTRI2; PMID 33247421, 34152928
- BGLAP (bone gamma-carboxyglutamate protein): ExTRI2; PMID 20484411
- YY1 (YY1 transcription factor): ExTRI2; PMID 32800940
- PON2 (paraoxonase 2): ExTRI2; PMID 35716032
- TBX21 (T-box transcription factor 21): ExTRI2; PMID 21551368
- MIR455 (microRNA 455): ExTRI2; PMID 31961007
- AKT1 (AKT serine/threonine kinase 1): ExTRI2; PMID 34164494
- KCMF1 (potassium channel modulatory factor 1): ExTRI2; PMID 35032791
- IGF2BP3 (insulin like growth factor 2 mRNA binding protein 3): ExTRI2; PMID 30057315
- PDX1 (pancreatic and duodenal homeobox 1): ExTRI2; PMID 22983607
- CDH2 (cadherin 2): ExTRI2; PMID 34152928
- CDK1 (cyclin dependent kinase 1): ExTRI2 (2 up, 0 down); PMID 32547085
- IFNG (interferon gamma): ExTRI2; PMID 22241086
- CYP11A1 (cytochrome P450 family 11 subfamily A member 1): ExTRI2 (6 up, 0 down); PMID 17210646, 22199361
- GATA3 (GATA binding protein 3): ExTRI2; PMID 32242002
- FOXO1 (forkhead box O1): ExTRI2; PMID 31875589
- CDC25B (cell division cycle 25B): ExTRI2 (2 up, 0 down); PMID 32547085
- RUNX2 (RUNX family transcription factor 2): ExTRI2 (2 up, 0 down); PMID 20484411

Repressed targets (9):
- ALPP (alkaline phosphatase, placental): ExTRI2; PMID 38012555
- ZEB2 (zinc finger E-box binding homeobox 2): ExTRI2 (1 up, 1 down); PMID 33247421
- MIR193A (microRNA 193a): ExTRI2; PMID 29959922
- SOX8 (SRY-box transcription factor 8): ExTRI2; PMID 32767319
- BCL2 (BCL2 apoptosis regulator): ExTRI2 (1 up, 1 down); PMID 34152928, 37581369
- HPSE (heparanase): ExTRI2 (0 up, 2 down); PMID 28794202, 36341558
- ELF3 (E74 like ETS transcription factor 3): ExTRI2; PMID 30070690
- HIF1A (hypoxia inducible factor 1 subunit alpha): ExTRI2; PMID 32021434
- FOXP3 (forkhead box P3): ExTRI2 (0 up, 2 down); PMID 35434020

Targets with no sign in the literature, given a positive sign by the database's default rules (20):
- GPX4 (glutathione peroxidase 4): ExTRI2; PMID 37253602
- IGF1 (insulin like growth factor 1): ExTRI2; PMID 28738961
- KIF2A (kinesin family member 2A): ExTRI2; PMID 32833501
- DUSP1 (dual specificity phosphatase 1): ExTRI2; PMID 35500847
- GSDMD (gasdermin D): ExTRI2; PMID 32318575
- CDH1 (cadherin 1): ExTRI2; PMID 33247421
- MIR379 (microRNA 379): ExTRI2; PMID 28738961
- VEGFA (vascular endothelial growth factor A): ExTRI2; PMID 34776969, 34268922
- SPHK1 (sphingosine kinase 1): ExTRI2; PMID 30352682
- SIRT1 (sirtuin 1): ExTRI2; PMID 33628038
- MIR338 (microRNA 338): ExTRI2; PMID 35148669
- KLF9 (KLF transcription factor 9): ExTRI2; PMID 36846202
- STAT3 (signal transducer and activator of transcription 3): ExTRI2; PMID 30352682
- MFN2 (mitofusin 2): ExTRI2; PMID 35467292
- DAXX (death domain associated protein): ExTRI2; PMID 22199361
- AQP3 (aquaporin 3 (Gill blood group)): ExTRI2; PMID 29415990
- CRYAA (crystallin alpha A): ExTRI2; PMID 29959922
- CDK4 (cyclin dependent kinase 4): ExTRI2; PMID 30352682
- MIR326 (microRNA 326): ExTRI2; PMID 33628038
- RASSF1 (Ras association domain family member 1): ExTRI2; PMID 32104074

Regulator: HIPK3 (homeodomain interacting protein kinase 3)
